Reaction: Reduced acceptor (MNXM1102420) + pyruvate (MNXM23) = (S)-lactate (MNXM1371363) + Acceptor (MNXM8975)
Not balanced or not checked.
Compounds:
- Reduced acceptor (MNXM1102420; sabiorkM:3063)
- pyruvate (MNXM23; chebi:15361), C3H3O3, charge -1, SMILES CC(=O)C(=O)[O-]
- (S)-lactate (MNXM1371363; chebi:16651), C3H5O3, charge -1, SMILES C[C@H](O)C(=O)[O-]
- Acceptor (MNXM8975; keggC:C00028)

The same reaction in each source database:
- SABIO-RK: L-Lactate + Acceptor = Pyruvate + Reduced acceptor

Names: (S)-2-hydroxy-acid oxidase
EC numbers: 1.1; 1.1.3.15 ((S)-2-hydroxy-acid oxidase)
Source identifiers: SABIO-RK 10148
MetaNetX MNXR129480
